Organism: Schizosaccharomyces pombe
Source: Gene Ontology annotations (PomBase)

Targets (12):
- clp1 (SPAC1782.09c), Cdc14 family protein phosphatase Clp1: target of protein serine/threonine kinase activity, direct assay, PMID 18951025
- cdc11 (SPCC1739.11c), SIN component scaffold protein cdc11: target of protein serine/threonine kinase activity, direct assay, during or as part of septation initiation signaling, PMID 22419817
- fin1 (SPAC19E9.02), NIMA-like serine/threonine protein kinase Fin1: target of protein serine/threonine kinase activity, direct assay, during or as part of mitotic G2 phase, positive regulation of G2/M transition of mitotic cell cycle, PMID 22684255
- klp2 (SPAC664.10), kinesin-14 family minus-end directed microtubule motor Klp2: target of protein serine/threonine kinase activity, direct assay, during or as part of positive regulation of mitotic spindle elongation, PMID 23087209; target of protein serine/threonine kinase activity, direct assay, during or as part of positive regulation of nuclear migration during mitotic telophase, PMID 23087209
- spa2 (SPAC3G9.05), GTPase-activating protein: target of protein serine/threonine kinase activity, direct assay, PMID 23394829
- ase1 (SPAPB1A10.09), antiparallel microtubule cross-linking factor Ase1: target of protein serine/threonine kinase activity, direct assay, PMID 23394829
- nak1 (SPBC17F3.02), PAK-like kinase Nak1: target of protein serine/threonine kinase activity, direct assay, PMID 23394829; target of protein serine/threonine kinase activity, experiment, during or as part of negative regulation of mitotic cytokinesis, PMID 24972934
- sog2 (SPBC887.09c), leucine-rich repeat protein Sog2: target of protein serine/threonine kinase activity, direct assay, PMID 23394829; target of protein serine/threonine kinase activity, experiment, during or as part of negative regulation of mitotic cytokinesis, PMID 24972934
- scw1 (SPCC16C4.07), RNA-binding protein Scw1: target of protein serine/threonine kinase activity, direct assay, PMID 23394829
- mug72 (SPCC1902.02), oxidoreductase: target of protein serine/threonine kinase activity, direct assay, PMID 23394829
- cdc12 (SPAC1F5.04c), cytokinetic formin Cdc12: target of protein serine/threonine kinase activity, direct assay, during or as part of mitotic M phase, positive regulation of mitotic actomyosin contractile ring assembly, PMID 24115772
- mid1 (SPCC4B3.15), anillin-related medial ring protein Mid1: target of protein serine/threonine kinase activity, experiment, during or as part of mitotic telophase, negative regulation of protein localization to medial cortex, PMID 30853434

Protein: sid2
Regulator gene: SPAC24B11.11c, serine/threonine protein kinase (NDR family) Sid2
